OptFlux repository model iAK692: Adenosyl biosynthesis II (late cobalt incorporation) -B12
Organism: an organism that the file does not name
9 reactions and 11 genes.

1. SP0535, EC 2.1.1.130
   precorrin-2 + S-adenosyl-L-methionine => S-adenosyl-L-homocysteine + precorrin-3A + H+  (cytosol)
   Genes: SPLC1_S550720

2. SP0536, EC 1.14.13.83
   precorrin-3A + H+ + NADH + O2 => NAD+ + H2O + precorrin-3B  (cytosol)
   Genes: unknown gene

3. SP0537, EC 2.1.1.131
   precorrin-3B + S-adenosyl-L-methionine => S-adenosyl-L-homocysteine + precorrin-4 + 2 H+  (cytosol)
   Genes: SPLC1_S550710

4. SP0538, EC 2.1.1.133
   precorrin-4 + S-adenosyl-L-methionine => S-adenosyl-L-homocysteine + precorrin-5 + H+  (cytosol)
   Genes: SPLC1_S520850

5. SP0539, EC 2.1.1.130
   precorrin-5 + S-adenosyl-L-methionine + H2O => S-adenosyl-L-homocysteine + precorrin-6A + acetate + H+  (cytosol)
   Genes: SPLC1_S550720

6. SP0540, EC 1.3.1.54
   precorrin-6A + NADPH + H+ => NADP+ + precorrin-6B  (cytosol)
   Genes: SPLC1_S550760

7. SP0541, EC 2.1.1.132
   precorrin-6B + 2 S-adenosyl-L-methionine => 2 S-adenosyl-L-homocysteine + precorrin-8x + CO2 + 2 H+  (cytosol)
   Genes: SPLC1_S550750 or SPLC1_S201420 or SPLC1_S031330

8. SP0542, EC 5.4.1.2
   precorrin-8x + H+ => hydrogenobyrinate  (cytosol)
   Genes: SPLC1_S550730 or SPLC1_S081180

9. SP0543, EC 6.3.5.9
   hydrogenobyrinate + 2 H2O + 2 ATP + 2 L-glutamine => hydrogenobyrinate a,c-diamide + 2 phosphate + 2 ADP + 2 L-glutamate + 4 H+  (cytosol)
   Genes: SPLC1_S171610 or SPLC1_S033730

Genes: SPLC1_S550720, SPLC1_S550710, SPLC1_S520850, SPLC1_S550760, SPLC1_S550750, SPLC1_S201420, SPLC1_S031330, SPLC1_S550730, SPLC1_S081180, SPLC1_S171610, SPLC1_S033730